Text mining of the figure suggests these Homo sapiens genes: DKK1, APC, LRP6, LRP5, GSK3B
Text mining of the figure suggests these Mus musculus genes: Dkk1, Apc, Lrp6, Lrp5, Gsk3b

Caption: The Wnt/β-catenin Signalling Pathway. (A) In the absence of a Wnt ligand, transcription co-activator β-catenin is phosphorylated by the destruction complex, composed of Gsk3β, Axin, CK1α and APC. Following phosphorylation, β-catenin is ubiquitinated by βTrCP and sent to the 26S proteasome for degradation. Thus, Wnt target genes, which are repressed by TCF/LEF factors and Groucho, cannot be expressed. Activation of the Wnt/β-catenin signalling pathway can be inhibited by WIF and sFRPs and Dkk1. LiCl and BIO are chemical inhibitors of Gsk3β, which can be used experimentally to stimulate Wnt/β-catenin signalling. (B) In the presence of a Wnt ligand, the Wnt binds to Frizzled and Lrp5/6 co-receptors. This sequesters Dvl, Axin and the destruction complex to the plasma membrane. As a result, the destruction complex is inactivated, and β-catenin is no longer degraded and can translocate to the nucleus, bind to TCF/Lef factors and activate Wnt target gene expression. Lrp5/6, lipoprotein receptor-related protein-5/6; WIF, Wnt-inhibitory factor; sFRP, secreted Frizzled-related protein; Dkk1, Dickkopf1; Dvl, Dishevelled; Gsk3β, Glycogen synthase kinase 3β; APC, Adenomatous polyposis coli; CK1α, Casein kinase 1α; βTrCP, ubiquitin ligase; 26S, 26S proteasome; TCF/LEF, T cell factor/lymphoid enhancer factor.
Paper: Review: The Role of Wnt/β-Catenin Signalling in Neural Crest Development in Zebrafish. Gemma Sutton, et al. Front Cell Dev Biol. 2021;9:782445. PMC8667473, F2
Pathway figure: Review: The Role of Wnt/Beta-Catenin Signalling in Neural Crest Development in Zebrafish
